Ferrocytochrome c2 (cpd11798) in ModelSEED biochemistry

KEGG C01000

Formed in:
- NADPH + H+ + 2 Ferricytochrome c2 <=> NADP + 2 Ferrocytochrome c2 (rxn05774, EC 1.6.2.5)
- H2O + NO + Ferricytochrome c2 <=> 2 H+ + Nitrite + Ferrocytochrome c2 (rxn05889, EC 1.7.2.1)
- H2O + Methyl sulfide + 2 Ferricytochrome c2 <=> 2 H+ + DMSO + 2 Ferrocytochrome c2 (rxn16342, EC 1.8.2.4)
Consumed in:
- O2 + 4 Ferrocytochrome c2 <=> 2 H2O + 4 Ferricytochrome c2 (rxn05771, EC 1.7.2.1, 1.9.3.1)